Phosphatidylethanolamine biosynthesis in Salmonella typhi

Class: Phospholipid metabolism

Sub-pathway: phosphatidylethanolamine from CDP-diacylglycerol
Step 2 of 2: Phosphatidylserine decarboxylase proenzyme, gene psd (STY4708), UniProt Q8Z194, EC 4.1.1.65
  a 1,2-diacyl-sn-glycero-3-phospho-L-serine + H(+) = a 1,2-diacyl-sn-glycero-3-phosphoethanolamine + CO2 [RHEA:20828]
  Cofactors: pyruvate
  Location: Cell membrane; Peripheral membrane protein
  Evidence for the pathway: by sequence model
